Curated chemical-gene interactions, Comparative Toxicogenomics Database (part 14 of 110)
Organism: Homo sapiens

- [NOG protein co-treated with Valproic Acid co-treated with the compound co-treated with 4-(5-benzo(1,3)dioxol-5-yl-4-pyridin-2-yl-1H-imidazol-2-yl)benzamide] results in decreased expression of CCDC136 mRNA (PMID 27188386)
- [NOG protein co-treated with Vorinostat co-treated with the compound co-treated with 4-(5-benzo(1,3)dioxol-5-yl-4-pyridin-2-yl-1H-imidazol-2-yl)benzamide] results in decreased expression of CCDC136 mRNA (PMID 27188386)
- [NOG protein co-treated with belinostat co-treated with the compound co-treated with 4-(5-benzo(1,3)dioxol-5-yl-4-pyridin-2-yl-1H-imidazol-2-yl)benzamide] results in increased expression of CCDC140 mRNA (PMID 27188386)
- [NOG protein co-treated with entinostat co-treated with the compound co-treated with 4-(5-benzo(1,3)dioxol-5-yl-4-pyridin-2-yl-1H-imidazol-2-yl)benzamide] results in increased expression of CCDC140 mRNA (PMID 27188386)
- [NOG protein co-treated with Panobinostat co-treated with the compound co-treated with 4-(5-benzo(1,3)dioxol-5-yl-4-pyridin-2-yl-1H-imidazol-2-yl)benzamide] results in increased expression of CCDC140 mRNA (PMID 27188386)
- [NOG protein co-treated with Valproic Acid co-treated with the compound co-treated with 4-(5-benzo(1,3)dioxol-5-yl-4-pyridin-2-yl-1H-imidazol-2-yl)benzamide] results in increased expression of CCDC140 mRNA (PMID 27188386)
- [NOG protein co-treated with Phenylmercuric Acetate co-treated with the compound co-treated with 4-(5-benzo(1,3)dioxol-5-yl-4-pyridin-2-yl-1H-imidazol-2-yl)benzamide] results in decreased expression of CCDC144NL-AS1 mRNA (PMID 27188386)
- [NOG protein co-treated with trichostatin A co-treated with the compound co-treated with 4-(5-benzo(1,3)dioxol-5-yl-4-pyridin-2-yl-1H-imidazol-2-yl)benzamide] results in decreased expression of CCDC144NL-AS1 mRNA (PMID 27188386)
- [NOG protein co-treated with Valproic Acid co-treated with the compound co-treated with 4-(5-benzo(1,3)dioxol-5-yl-4-pyridin-2-yl-1H-imidazol-2-yl)benzamide] results in decreased expression of CCDC146 mRNA (PMID 27188386)
- [NOG protein co-treated with Phenylmercuric Acetate co-treated with the compound co-treated with 4-(5-benzo(1,3)dioxol-5-yl-4-pyridin-2-yl-1H-imidazol-2-yl)benzamide] results in decreased expression of CCDC152 mRNA (PMID 27188386)
- [NOG protein co-treated with Phenylmercuric Acetate co-treated with the compound co-treated with 4-(5-benzo(1,3)dioxol-5-yl-4-pyridin-2-yl-1H-imidazol-2-yl)benzamide] results in increased expression of CCDC158 mRNA (PMID 27188386)
- [NOG protein co-treated with methylmercuric chloride co-treated with the compound co-treated with 4-(5-benzo(1,3)dioxol-5-yl-4-pyridin-2-yl-1H-imidazol-2-yl)benzamide] results in increased expression of CCDC169 mRNA (PMID 27188386)
- [NOG protein co-treated with Phenylmercuric Acetate co-treated with the compound co-treated with 4-(5-benzo(1,3)dioxol-5-yl-4-pyridin-2-yl-1H-imidazol-2-yl)benzamide] results in decreased expression of CCDC171 mRNA (PMID 27188386)
- [NOG protein co-treated with entinostat co-treated with the compound co-treated with 4-(5-benzo(1,3)dioxol-5-yl-4-pyridin-2-yl-1H-imidazol-2-yl)benzamide] results in decreased expression of CCDC177 mRNA (PMID 27188386)
- [NOG protein co-treated with mercuric bromide co-treated with the compound co-treated with 4-(5-benzo(1,3)dioxol-5-yl-4-pyridin-2-yl-1H-imidazol-2-yl)benzamide] results in decreased expression of CCDC177 mRNA (PMID 27188386)
- [NOG protein co-treated with Panobinostat co-treated with the compound co-treated with 4-(5-benzo(1,3)dioxol-5-yl-4-pyridin-2-yl-1H-imidazol-2-yl)benzamide] results in decreased expression of CCDC177 mRNA (PMID 27188386)
- [NOG protein co-treated with p-Chloromercuribenzoic Acid co-treated with the compound co-treated with 4-(5-benzo(1,3)dioxol-5-yl-4-pyridin-2-yl-1H-imidazol-2-yl)benzamide] results in decreased expression of CCDC177 mRNA (PMID 27188386)
- [NOG protein co-treated with Phenylmercuric Acetate co-treated with the compound co-treated with 4-(5-benzo(1,3)dioxol-5-yl-4-pyridin-2-yl-1H-imidazol-2-yl)benzamide] results in decreased expression of CCDC177 mRNA (PMID 27188386)
- [NOG protein co-treated with trichostatin A co-treated with the compound co-treated with 4-(5-benzo(1,3)dioxol-5-yl-4-pyridin-2-yl-1H-imidazol-2-yl)benzamide] results in decreased expression of CCDC177 mRNA (PMID 27188386)
- [NOG protein co-treated with Valproic Acid co-treated with the compound co-treated with 4-(5-benzo(1,3)dioxol-5-yl-4-pyridin-2-yl-1H-imidazol-2-yl)benzamide] results in decreased expression of CCDC177 mRNA (PMID 27188386)
- [NOG protein co-treated with trichostatin A co-treated with the compound co-treated with 4-(5-benzo(1,3)dioxol-5-yl-4-pyridin-2-yl-1H-imidazol-2-yl)benzamide] results in decreased expression of CCDC18 mRNA (PMID 27188386)
- [NOG protein co-treated with Phenylmercuric Acetate co-treated with the compound co-treated with 4-(5-benzo(1,3)dioxol-5-yl-4-pyridin-2-yl-1H-imidazol-2-yl)benzamide] results in decreased expression of CCDC181 mRNA (PMID 27188386)
- [NOG protein co-treated with trichostatin A co-treated with the compound co-treated with 4-(5-benzo(1,3)dioxol-5-yl-4-pyridin-2-yl-1H-imidazol-2-yl)benzamide] results in decreased expression of CCDC181 mRNA (PMID 27188386)
- [NOG protein co-treated with Phenylmercuric Acetate co-treated with the compound co-treated with 4-(5-benzo(1,3)dioxol-5-yl-4-pyridin-2-yl-1H-imidazol-2-yl)benzamide] results in decreased expression of CCDC183 mRNA (PMID 27188386)
- [NOG protein co-treated with Valproic Acid co-treated with the compound co-treated with 4-(5-benzo(1,3)dioxol-5-yl-4-pyridin-2-yl-1H-imidazol-2-yl)benzamide] results in increased expression of CCDC184 mRNA (PMID 27188386)
- [NOG protein co-treated with Valproic Acid co-treated with the compound co-treated with 4-(5-benzo(1,3)dioxol-5-yl-4-pyridin-2-yl-1H-imidazol-2-yl)benzamide] results in decreased expression of CCDC18-AS1 mRNA (PMID 27188386)
- [NOG protein co-treated with Valproic Acid co-treated with the compound co-treated with 4-(5-benzo(1,3)dioxol-5-yl-4-pyridin-2-yl-1H-imidazol-2-yl)benzamide] results in decreased expression of CCDC25 mRNA (PMID 27188386)
- [NOG protein co-treated with trichostatin A co-treated with the compound co-treated with 4-(5-benzo(1,3)dioxol-5-yl-4-pyridin-2-yl-1H-imidazol-2-yl)benzamide] results in increased expression of CCDC3 mRNA (PMID 27188386)
- [NOG protein co-treated with Valproic Acid co-treated with the compound co-treated with 4-(5-benzo(1,3)dioxol-5-yl-4-pyridin-2-yl-1H-imidazol-2-yl)benzamide] results in increased expression of CCDC3 mRNA (PMID 27188386)
- [NOG protein co-treated with Vorinostat co-treated with the compound co-treated with 4-(5-benzo(1,3)dioxol-5-yl-4-pyridin-2-yl-1H-imidazol-2-yl)benzamide] results in increased expression of CCDC3 mRNA (PMID 27188386)
- [NOG protein co-treated with entinostat co-treated with the compound co-treated with 4-(5-benzo(1,3)dioxol-5-yl-4-pyridin-2-yl-1H-imidazol-2-yl)benzamide] results in decreased expression of CCDC50 mRNA (PMID 27188386)
- [NOG protein co-treated with Phenylmercuric Acetate co-treated with the compound co-treated with 4-(5-benzo(1,3)dioxol-5-yl-4-pyridin-2-yl-1H-imidazol-2-yl)benzamide] results in increased expression of CCDC50 mRNA (PMID 27188386)
- [NOG protein co-treated with trichostatin A co-treated with the compound co-treated with 4-(5-benzo(1,3)dioxol-5-yl-4-pyridin-2-yl-1H-imidazol-2-yl)benzamide] results in decreased expression of CCDC50 mRNA (PMID 27188386)
- [NOG protein co-treated with Valproic Acid co-treated with the compound co-treated with 4-(5-benzo(1,3)dioxol-5-yl-4-pyridin-2-yl-1H-imidazol-2-yl)benzamide] results in decreased expression of CCDC50 mRNA (PMID 27188386)
- [NOG protein co-treated with Phenylmercuric Acetate co-treated with the compound co-treated with 4-(5-benzo(1,3)dioxol-5-yl-4-pyridin-2-yl-1H-imidazol-2-yl)benzamide] results in increased expression of CCDC68 mRNA (PMID 27188386)
- [NOG protein co-treated with Valproic Acid co-treated with the compound co-treated with 4-(5-benzo(1,3)dioxol-5-yl-4-pyridin-2-yl-1H-imidazol-2-yl)benzamide] results in increased expression of CCDC68 mRNA (PMID 27188386)
- [NOG protein co-treated with belinostat co-treated with the compound co-treated with 4-(5-benzo(1,3)dioxol-5-yl-4-pyridin-2-yl-1H-imidazol-2-yl)benzamide] results in increased expression of CCDC69 mRNA (PMID 27188386)
- [NOG protein co-treated with entinostat co-treated with the compound co-treated with 4-(5-benzo(1,3)dioxol-5-yl-4-pyridin-2-yl-1H-imidazol-2-yl)benzamide] results in increased expression of CCDC69 mRNA (PMID 27188386)
- [NOG protein co-treated with Panobinostat co-treated with the compound co-treated with 4-(5-benzo(1,3)dioxol-5-yl-4-pyridin-2-yl-1H-imidazol-2-yl)benzamide] results in increased expression of CCDC69 mRNA (PMID 27188386)
- [NOG protein co-treated with Phenylmercuric Acetate co-treated with the compound co-treated with 4-(5-benzo(1,3)dioxol-5-yl-4-pyridin-2-yl-1H-imidazol-2-yl)benzamide] results in increased expression of CCDC69 mRNA (PMID 27188386)
- [NOG protein co-treated with Valproic Acid co-treated with the compound co-treated with 4-(5-benzo(1,3)dioxol-5-yl-4-pyridin-2-yl-1H-imidazol-2-yl)benzamide] results in increased expression of CCDC69 mRNA (PMID 27188386)
- [NOG protein co-treated with Phenylmercuric Acetate co-treated with the compound co-treated with 4-(5-benzo(1,3)dioxol-5-yl-4-pyridin-2-yl-1H-imidazol-2-yl)benzamide] results in decreased expression of CCDC77 mRNA (PMID 27188386)
- [NOG protein co-treated with entinostat co-treated with the compound co-treated with 4-(5-benzo(1,3)dioxol-5-yl-4-pyridin-2-yl-1H-imidazol-2-yl)benzamide] results in decreased expression of CCDC80 mRNA (PMID 27188386)
- [NOG protein co-treated with trichostatin A co-treated with the compound co-treated with 4-(5-benzo(1,3)dioxol-5-yl-4-pyridin-2-yl-1H-imidazol-2-yl)benzamide] results in decreased expression of CCDC80 mRNA (PMID 27188386)
- [NOG protein co-treated with Valproic Acid co-treated with the compound co-treated with 4-(5-benzo(1,3)dioxol-5-yl-4-pyridin-2-yl-1H-imidazol-2-yl)benzamide] results in decreased expression of CCDC80 mRNA (PMID 27188386)
- [NOG protein co-treated with Phenylmercuric Acetate co-treated with the compound co-treated with 4-(5-benzo(1,3)dioxol-5-yl-4-pyridin-2-yl-1H-imidazol-2-yl)benzamide] results in increased expression of CCDC85A mRNA (PMID 27188386)
- [NOG protein co-treated with Phenylmercuric Acetate co-treated with the compound co-treated with 4-(5-benzo(1,3)dioxol-5-yl-4-pyridin-2-yl-1H-imidazol-2-yl)benzamide] results in decreased expression of CCDC88A mRNA (PMID 27188386)
- [NOG protein co-treated with trichostatin A co-treated with the compound co-treated with 4-(5-benzo(1,3)dioxol-5-yl-4-pyridin-2-yl-1H-imidazol-2-yl)benzamide] results in decreased expression of CCDC88A mRNA (PMID 27188386)
- [NOG protein co-treated with Valproic Acid co-treated with the compound co-treated with 4-(5-benzo(1,3)dioxol-5-yl-4-pyridin-2-yl-1H-imidazol-2-yl)benzamide] results in increased expression of CCDC88C mRNA (PMID 27188386)
- [NOG protein co-treated with trichostatin A co-treated with the compound co-treated with 4-(5-benzo(1,3)dioxol-5-yl-4-pyridin-2-yl-1H-imidazol-2-yl)benzamide] results in increased expression of CCDC91 mRNA (PMID 27188386)
- [NOG protein co-treated with entinostat co-treated with the compound co-treated with 4-(5-benzo(1,3)dioxol-5-yl-4-pyridin-2-yl-1H-imidazol-2-yl)benzamide] results in decreased expression of CCDC92 mRNA (PMID 27188386)
- [NOG protein co-treated with Phenylmercuric Acetate co-treated with the compound co-treated with 4-(5-benzo(1,3)dioxol-5-yl-4-pyridin-2-yl-1H-imidazol-2-yl)benzamide] results in decreased expression of CCHCR1 mRNA (PMID 27188386)
- [NOG protein co-treated with Valproic Acid co-treated with the compound co-treated with 4-(5-benzo(1,3)dioxol-5-yl-4-pyridin-2-yl-1H-imidazol-2-yl)benzamide] results in decreased expression of CCHCR1 mRNA (PMID 27188386)
- [NOG protein co-treated with Valproic Acid co-treated with the compound co-treated with 4-(5-benzo(1,3)dioxol-5-yl-4-pyridin-2-yl-1H-imidazol-2-yl)benzamide] results in decreased expression of CCK mRNA (PMID 27188386)
- [NOG protein co-treated with Vorinostat co-treated with the compound co-treated with 4-(5-benzo(1,3)dioxol-5-yl-4-pyridin-2-yl-1H-imidazol-2-yl)benzamide] results in increased expression of CCK mRNA (PMID 27188386)
- [NOG protein co-treated with belinostat co-treated with the compound co-treated with 4-(5-benzo(1,3)dioxol-5-yl-4-pyridin-2-yl-1H-imidazol-2-yl)benzamide] results in decreased expression of CCKBR mRNA (PMID 27188386)
- [NOG protein co-treated with entinostat co-treated with the compound co-treated with 4-(5-benzo(1,3)dioxol-5-yl-4-pyridin-2-yl-1H-imidazol-2-yl)benzamide] results in decreased expression of CCKBR mRNA (PMID 27188386)
- [NOG protein co-treated with mercuric bromide co-treated with the compound co-treated with 4-(5-benzo(1,3)dioxol-5-yl-4-pyridin-2-yl-1H-imidazol-2-yl)benzamide] results in decreased expression of CCKBR mRNA (PMID 27188386)
- [NOG protein co-treated with Panobinostat co-treated with the compound co-treated with 4-(5-benzo(1,3)dioxol-5-yl-4-pyridin-2-yl-1H-imidazol-2-yl)benzamide] results in decreased expression of CCKBR mRNA (PMID 27188386)
- [NOG protein co-treated with Phenylmercuric Acetate co-treated with the compound co-treated with 4-(5-benzo(1,3)dioxol-5-yl-4-pyridin-2-yl-1H-imidazol-2-yl)benzamide] results in decreased expression of CCKBR mRNA (PMID 27188386)
- [NOG protein co-treated with trichostatin A co-treated with the compound co-treated with 4-(5-benzo(1,3)dioxol-5-yl-4-pyridin-2-yl-1H-imidazol-2-yl)benzamide] results in decreased expression of CCKBR mRNA (PMID 27188386)
- [NOG protein co-treated with Valproic Acid co-treated with the compound co-treated with 4-(5-benzo(1,3)dioxol-5-yl-4-pyridin-2-yl-1H-imidazol-2-yl)benzamide] results in decreased expression of CCKBR mRNA (PMID 27188386)
- [NOG protein co-treated with Vorinostat co-treated with the compound co-treated with 4-(5-benzo(1,3)dioxol-5-yl-4-pyridin-2-yl-1H-imidazol-2-yl)benzamide] results in decreased expression of CCKBR mRNA (PMID 27188386)
- [NOG protein co-treated with Valproic Acid co-treated with the compound co-treated with 4-(5-benzo(1,3)dioxol-5-yl-4-pyridin-2-yl-1H-imidazol-2-yl)benzamide] results in decreased expression of CCL2 mRNA (PMID 27188386)
- [NOG protein co-treated with Vorinostat co-treated with the compound co-treated with 4-(5-benzo(1,3)dioxol-5-yl-4-pyridin-2-yl-1H-imidazol-2-yl)benzamide] results in increased expression of CCL2 mRNA (PMID 27188386)
- [NOG protein co-treated with Vorinostat co-treated with the compound co-treated with 4-(5-benzo(1,3)dioxol-5-yl-4-pyridin-2-yl-1H-imidazol-2-yl)benzamide] results in increased expression of CCL20 mRNA (PMID 27188386)
- [NOG protein co-treated with belinostat co-treated with the compound co-treated with 4-(5-benzo(1,3)dioxol-5-yl-4-pyridin-2-yl-1H-imidazol-2-yl)benzamide] results in increased expression of CCL26 mRNA (PMID 27188386)
- [NOG protein co-treated with entinostat co-treated with the compound co-treated with 4-(5-benzo(1,3)dioxol-5-yl-4-pyridin-2-yl-1H-imidazol-2-yl)benzamide] results in increased expression of CCL26 mRNA (PMID 27188386)
- [NOG protein co-treated with Panobinostat co-treated with the compound co-treated with 4-(5-benzo(1,3)dioxol-5-yl-4-pyridin-2-yl-1H-imidazol-2-yl)benzamide] results in increased expression of CCL26 mRNA (PMID 27188386)
- [NOG protein co-treated with entinostat co-treated with the compound co-treated with 4-(5-benzo(1,3)dioxol-5-yl-4-pyridin-2-yl-1H-imidazol-2-yl)benzamide] results in increased expression of CCM2L mRNA (PMID 27188386)
- [NOG protein co-treated with Phenylmercuric Acetate co-treated with the compound co-treated with 4-(5-benzo(1,3)dioxol-5-yl-4-pyridin-2-yl-1H-imidazol-2-yl)benzamide] results in decreased expression of CCM2L mRNA (PMID 27188386)
- [NOG protein co-treated with trichostatin A co-treated with the compound co-treated with 4-(5-benzo(1,3)dioxol-5-yl-4-pyridin-2-yl-1H-imidazol-2-yl)benzamide] results in increased expression of CCM2L mRNA (PMID 27188386)
- [NOG protein co-treated with Valproic Acid co-treated with the compound co-treated with 4-(5-benzo(1,3)dioxol-5-yl-4-pyridin-2-yl-1H-imidazol-2-yl)benzamide] results in increased expression of CCM2L mRNA (PMID 27188386)
- [NOG protein co-treated with Vorinostat co-treated with the compound co-treated with 4-(5-benzo(1,3)dioxol-5-yl-4-pyridin-2-yl-1H-imidazol-2-yl)benzamide] results in increased expression of CCM2L mRNA (PMID 27188386)
- [NOG protein co-treated with mercuric bromide co-treated with the compound co-treated with 4-(5-benzo(1,3)dioxol-5-yl-4-pyridin-2-yl-1H-imidazol-2-yl)benzamide] results in increased expression of CCN1 mRNA (PMID 27188386)
- [NOG protein co-treated with p-Chloromercuribenzoic Acid co-treated with the compound co-treated with 4-(5-benzo(1,3)dioxol-5-yl-4-pyridin-2-yl-1H-imidazol-2-yl)benzamide] results in increased expression of CCN1 mRNA (PMID 27188386)
- [NOG protein co-treated with Phenylmercuric Acetate co-treated with the compound co-treated with 4-(5-benzo(1,3)dioxol-5-yl-4-pyridin-2-yl-1H-imidazol-2-yl)benzamide] results in increased expression of CCN1 mRNA (PMID 27188386)
- [NOG protein co-treated with Valproic Acid co-treated with the compound co-treated with 4-(5-benzo(1,3)dioxol-5-yl-4-pyridin-2-yl-1H-imidazol-2-yl)benzamide] results in increased expression of CCN1 mRNA (PMID 27188386)
- [NOG protein co-treated with mercuric bromide co-treated with the compound co-treated with 4-(5-benzo(1,3)dioxol-5-yl-4-pyridin-2-yl-1H-imidazol-2-yl)benzamide] results in increased expression of CCN2 mRNA (PMID 27188386)
- [NOG protein co-treated with p-Chloromercuribenzoic Acid co-treated with the compound co-treated with 4-(5-benzo(1,3)dioxol-5-yl-4-pyridin-2-yl-1H-imidazol-2-yl)benzamide] results in increased expression of CCN2 mRNA (PMID 27188386)
- [NOG protein co-treated with Phenylmercuric Acetate co-treated with the compound co-treated with 4-(5-benzo(1,3)dioxol-5-yl-4-pyridin-2-yl-1H-imidazol-2-yl)benzamide] results in increased expression of CCN2 mRNA (PMID 27188386)
- [NOG protein co-treated with Panobinostat co-treated with the compound co-treated with 4-(5-benzo(1,3)dioxol-5-yl-4-pyridin-2-yl-1H-imidazol-2-yl)benzamide] results in increased expression of CCN3 mRNA (PMID 27188386)
- TP53 mutant form inhibits the reaction [the compound results in decreased expression of CCNB1 protein] (PMID 23274516)
- [NOG protein co-treated with Phenylmercuric Acetate co-treated with the compound co-treated with 4-(5-benzo(1,3)dioxol-5-yl-4-pyridin-2-yl-1H-imidazol-2-yl)benzamide] results in decreased expression of CCNB2 mRNA (PMID 27188386)
- [NOG protein co-treated with entinostat co-treated with the compound co-treated with 4-(5-benzo(1,3)dioxol-5-yl-4-pyridin-2-yl-1H-imidazol-2-yl)benzamide] results in increased expression of CCND1 mRNA (PMID 27188386)
- [NOG protein co-treated with methylmercuric chloride co-treated with the compound co-treated with 4-(5-benzo(1,3)dioxol-5-yl-4-pyridin-2-yl-1H-imidazol-2-yl)benzamide] results in increased expression of CCND1 mRNA (PMID 27188386)
- [NOG protein co-treated with trichostatin A co-treated with the compound co-treated with 4-(5-benzo(1,3)dioxol-5-yl-4-pyridin-2-yl-1H-imidazol-2-yl)benzamide] results in increased expression of CCND1 mRNA (PMID 27188386)
- [NOG protein co-treated with belinostat co-treated with the compound co-treated with 4-(5-benzo(1,3)dioxol-5-yl-4-pyridin-2-yl-1H-imidazol-2-yl)benzamide] results in decreased expression of CCND2 mRNA (PMID 27188386)
- [NOG protein co-treated with Phenylmercuric Acetate co-treated with the compound co-treated with 4-(5-benzo(1,3)dioxol-5-yl-4-pyridin-2-yl-1H-imidazol-2-yl)benzamide] results in increased expression of CCND3 mRNA (PMID 27188386)
- [NOG protein co-treated with Valproic Acid co-treated with the compound co-treated with 4-(5-benzo(1,3)dioxol-5-yl-4-pyridin-2-yl-1H-imidazol-2-yl)benzamide] results in increased expression of CCNE1 mRNA (PMID 27188386)
- [NOG protein co-treated with entinostat co-treated with the compound co-treated with 4-(5-benzo(1,3)dioxol-5-yl-4-pyridin-2-yl-1H-imidazol-2-yl)benzamide] results in decreased expression of CCNE2 mRNA (PMID 27188386)
- [NOG protein co-treated with trichostatin A co-treated with the compound co-treated with 4-(5-benzo(1,3)dioxol-5-yl-4-pyridin-2-yl-1H-imidazol-2-yl)benzamide] results in decreased expression of CCNE2 mRNA (PMID 27188386)
- [NOG protein co-treated with Phenylmercuric Acetate co-treated with the compound co-treated with 4-(5-benzo(1,3)dioxol-5-yl-4-pyridin-2-yl-1H-imidazol-2-yl)benzamide] results in decreased expression of CCNF mRNA (PMID 27188386)
- [NOG protein co-treated with entinostat co-treated with the compound co-treated with 4-(5-benzo(1,3)dioxol-5-yl-4-pyridin-2-yl-1H-imidazol-2-yl)benzamide] results in decreased expression of CCNG2 mRNA (PMID 27188386)
- [NOG protein co-treated with mercuric bromide co-treated with the compound co-treated with 4-(5-benzo(1,3)dioxol-5-yl-4-pyridin-2-yl-1H-imidazol-2-yl)benzamide] results in decreased expression of CCNG2 mRNA (PMID 27188386)
- [NOG protein co-treated with Panobinostat co-treated with the compound co-treated with 4-(5-benzo(1,3)dioxol-5-yl-4-pyridin-2-yl-1H-imidazol-2-yl)benzamide] results in decreased expression of CCNG2 mRNA (PMID 27188386)
- [NOG protein co-treated with p-Chloromercuribenzoic Acid co-treated with the compound co-treated with 4-(5-benzo(1,3)dioxol-5-yl-4-pyridin-2-yl-1H-imidazol-2-yl)benzamide] results in decreased expression of CCNG2 mRNA (PMID 27188386)
- [NOG protein co-treated with Phenylmercuric Acetate co-treated with the compound co-treated with 4-(5-benzo(1,3)dioxol-5-yl-4-pyridin-2-yl-1H-imidazol-2-yl)benzamide] results in decreased expression of CCNG2 mRNA (PMID 27188386)
- [NOG protein co-treated with trichostatin A co-treated with the compound co-treated with 4-(5-benzo(1,3)dioxol-5-yl-4-pyridin-2-yl-1H-imidazol-2-yl)benzamide] results in decreased expression of CCNG2 mRNA (PMID 27188386)
- [NOG protein co-treated with Valproic Acid co-treated with the compound co-treated with 4-(5-benzo(1,3)dioxol-5-yl-4-pyridin-2-yl-1H-imidazol-2-yl)benzamide] results in decreased expression of CCNG2 mRNA (PMID 27188386)
- [NOG protein co-treated with Valproic Acid co-treated with the compound co-treated with 4-(5-benzo(1,3)dioxol-5-yl-4-pyridin-2-yl-1H-imidazol-2-yl)benzamide] results in decreased expression of CCNI mRNA (PMID 27188386)
- [NOG protein co-treated with entinostat co-treated with the compound co-treated with 4-(5-benzo(1,3)dioxol-5-yl-4-pyridin-2-yl-1H-imidazol-2-yl)benzamide] results in decreased expression of CCNT2 mRNA (PMID 27188386)
- [NOG protein co-treated with Panobinostat co-treated with the compound co-treated with 4-(5-benzo(1,3)dioxol-5-yl-4-pyridin-2-yl-1H-imidazol-2-yl)benzamide] results in decreased expression of CCNT2 mRNA (PMID 27188386)
- [NOG protein co-treated with p-Chloromercuribenzoic Acid co-treated with the compound co-treated with 4-(5-benzo(1,3)dioxol-5-yl-4-pyridin-2-yl-1H-imidazol-2-yl)benzamide] results in decreased expression of CCNT2 mRNA (PMID 27188386)
- [NOG protein co-treated with Phenylmercuric Acetate co-treated with the compound co-treated with 4-(5-benzo(1,3)dioxol-5-yl-4-pyridin-2-yl-1H-imidazol-2-yl)benzamide] results in decreased expression of CCNT2 mRNA (PMID 27188386)
- [NOG protein co-treated with trichostatin A co-treated with the compound co-treated with 4-(5-benzo(1,3)dioxol-5-yl-4-pyridin-2-yl-1H-imidazol-2-yl)benzamide] results in decreased expression of CCNT2 mRNA (PMID 27188386)
- [NOG protein co-treated with Valproic Acid co-treated with the compound co-treated with 4-(5-benzo(1,3)dioxol-5-yl-4-pyridin-2-yl-1H-imidazol-2-yl)benzamide] results in decreased expression of CCNT2 mRNA (PMID 27188386)
- [NOG protein co-treated with Valproic Acid co-treated with the compound co-treated with 4-(5-benzo(1,3)dioxol-5-yl-4-pyridin-2-yl-1H-imidazol-2-yl)benzamide] results in decreased expression of CCNY mRNA (PMID 27188386)
- [NOG protein co-treated with Phenylmercuric Acetate co-treated with the compound co-treated with 4-(5-benzo(1,3)dioxol-5-yl-4-pyridin-2-yl-1H-imidazol-2-yl)benzamide] results in decreased expression of CCNYL1 mRNA (PMID 27188386)
- [NOG protein co-treated with trichostatin A co-treated with the compound co-treated with 4-(5-benzo(1,3)dioxol-5-yl-4-pyridin-2-yl-1H-imidazol-2-yl)benzamide] results in decreased expression of CCNYL1 mRNA (PMID 27188386)
- [NOG protein co-treated with Valproic Acid co-treated with the compound co-treated with 4-(5-benzo(1,3)dioxol-5-yl-4-pyridin-2-yl-1H-imidazol-2-yl)benzamide] results in increased expression of CCR1 mRNA (PMID 27188386)
- [NOG protein co-treated with Valproic Acid co-treated with the compound co-treated with 4-(5-benzo(1,3)dioxol-5-yl-4-pyridin-2-yl-1H-imidazol-2-yl)benzamide] results in increased expression of CCSER1 mRNA (PMID 27188386)
- [NOG protein co-treated with Valproic Acid co-treated with the compound co-treated with 4-(5-benzo(1,3)dioxol-5-yl-4-pyridin-2-yl-1H-imidazol-2-yl)benzamide] results in decreased expression of CCZ1B mRNA (PMID 27188386)
- [NOG protein co-treated with entinostat co-treated with the compound co-treated with 4-(5-benzo(1,3)dioxol-5-yl-4-pyridin-2-yl-1H-imidazol-2-yl)benzamide] results in increased expression of CD109 mRNA (PMID 27188386)
- [NOG protein co-treated with Valproic Acid co-treated with the compound co-treated with 4-(5-benzo(1,3)dioxol-5-yl-4-pyridin-2-yl-1H-imidazol-2-yl)benzamide] results in increased expression of CD109 mRNA (PMID 27188386)
- [NOG protein co-treated with methylmercuric chloride co-treated with the compound co-treated with 4-(5-benzo(1,3)dioxol-5-yl-4-pyridin-2-yl-1H-imidazol-2-yl)benzamide] results in increased expression of CD164 mRNA (PMID 27188386)
- [NOG protein co-treated with Phenylmercuric Acetate co-treated with the compound co-treated with 4-(5-benzo(1,3)dioxol-5-yl-4-pyridin-2-yl-1H-imidazol-2-yl)benzamide] results in increased expression of CD164 mRNA (PMID 27188386)
- [NOG protein co-treated with entinostat co-treated with the compound co-treated with 4-(5-benzo(1,3)dioxol-5-yl-4-pyridin-2-yl-1H-imidazol-2-yl)benzamide] results in increased expression of CD19 mRNA (PMID 27188386)
- [NOG protein co-treated with Phenylmercuric Acetate co-treated with the compound co-treated with 4-(5-benzo(1,3)dioxol-5-yl-4-pyridin-2-yl-1H-imidazol-2-yl)benzamide] results in decreased expression of CD200 mRNA (PMID 27188386)
- [NOG protein co-treated with Valproic Acid co-treated with the compound co-treated with 4-(5-benzo(1,3)dioxol-5-yl-4-pyridin-2-yl-1H-imidazol-2-yl)benzamide] results in decreased expression of CD200 mRNA (PMID 27188386)
- [NOG protein co-treated with belinostat co-treated with the compound co-treated with 4-(5-benzo(1,3)dioxol-5-yl-4-pyridin-2-yl-1H-imidazol-2-yl)benzamide] results in increased expression of CD24 mRNA (PMID 27188386)
- [NOG protein co-treated with entinostat co-treated with the compound co-treated with 4-(5-benzo(1,3)dioxol-5-yl-4-pyridin-2-yl-1H-imidazol-2-yl)benzamide] results in increased expression of CD24 mRNA (PMID 27188386)
- [NOG protein co-treated with methylmercuric chloride co-treated with the compound co-treated with 4-(5-benzo(1,3)dioxol-5-yl-4-pyridin-2-yl-1H-imidazol-2-yl)benzamide] results in increased expression of CD24 mRNA (PMID 27188386)
- [NOG protein co-treated with Panobinostat co-treated with the compound co-treated with 4-(5-benzo(1,3)dioxol-5-yl-4-pyridin-2-yl-1H-imidazol-2-yl)benzamide] results in increased expression of CD24 mRNA (PMID 27188386)
- [NOG protein co-treated with trichostatin A co-treated with the compound co-treated with 4-(5-benzo(1,3)dioxol-5-yl-4-pyridin-2-yl-1H-imidazol-2-yl)benzamide] results in increased expression of CD24 mRNA (PMID 27188386)
- [NOG protein co-treated with Valproic Acid co-treated with the compound co-treated with 4-(5-benzo(1,3)dioxol-5-yl-4-pyridin-2-yl-1H-imidazol-2-yl)benzamide] results in increased expression of CD24 mRNA (PMID 27188386)
- [NOG protein co-treated with Valproic Acid co-treated with the compound co-treated with 4-(5-benzo(1,3)dioxol-5-yl-4-pyridin-2-yl-1H-imidazol-2-yl)benzamide] results in increased expression of CD274 mRNA (PMID 27188386)
- [NOG protein co-treated with Valproic Acid co-treated with the compound co-treated with 4-(5-benzo(1,3)dioxol-5-yl-4-pyridin-2-yl-1H-imidazol-2-yl)benzamide] results in increased expression of CD302 mRNA (PMID 27188386)
- the compound inhibits the reaction [Tetrachlorodibenzodioxin results in increased expression of CD36 protein] (PMID 36534932)
- [NOG protein co-treated with Phenylmercuric Acetate co-treated with the compound co-treated with 4-(5-benzo(1,3)dioxol-5-yl-4-pyridin-2-yl-1H-imidazol-2-yl)benzamide] results in increased expression of CD3D mRNA (PMID 27188386)
- [NOG protein co-treated with mercuric bromide co-treated with the compound co-treated with 4-(5-benzo(1,3)dioxol-5-yl-4-pyridin-2-yl-1H-imidazol-2-yl)benzamide] results in decreased expression of CD40 mRNA (PMID 27188386)
- [NOG protein co-treated with Phenylmercuric Acetate co-treated with the compound co-treated with 4-(5-benzo(1,3)dioxol-5-yl-4-pyridin-2-yl-1H-imidazol-2-yl)benzamide] results in decreased expression of CD40 mRNA (PMID 27188386)
- [NOG protein co-treated with entinostat co-treated with the compound co-treated with 4-(5-benzo(1,3)dioxol-5-yl-4-pyridin-2-yl-1H-imidazol-2-yl)benzamide] results in increased expression of CD44 mRNA (PMID 27188386)
- [NOG protein co-treated with mercuric bromide co-treated with the compound co-treated with 4-(5-benzo(1,3)dioxol-5-yl-4-pyridin-2-yl-1H-imidazol-2-yl)benzamide] results in increased expression of CD44 mRNA (PMID 27188386)

Compound: dorsomorphin (MeSH C516138)
